Reaction: Peonidin-3-(p-coumaroyl)-rutinoside-5-glucoside = Cyanidin-3-(p-coumaroyl)-rutinoside-5-glucoside
Not balanced or not checked.
Compounds:
- Peonidin-3-(p-coumaroyl)-rutinoside-5-glucoside (MNXM12605; chebi:80429), C43H49O22, charge 1, SMILES COC1=C(O)C=CC(C2=[O+]C3=CC(O)=CC(O[C@@H]4O[C@H](CO)[C@@H](O)[C@H](O)[C@H]4O)=C3C=C2O[C@@H]2O[C@H](CO[C@@H]3O[C@@H](C)[C@H](OC(=O)/C=C/C4=CC=C(O)C=C4)[C@@H](O)[C@H]3O)[C@@H](O)[C@H](O)[C@H]2O)=C1
- Cyanidin-3-(p-coumaroyl)-rutinoside-5-glucoside (MNXM1369699; seedM:cpd15008), C42H46O22, charge 0, SMILES C[C@@H]1O[C@@H](OC[C@H]2O[C@@H](OC3=C(C4=CC=C(O)C(O)=C4)OC4=CC(=O)C=C(O[C@@H]5O[C@H](CO)[C@@H](O)[C@H](O)[C@H]5O)C4=C3)[C@H](O)[C@@H](O)[C@@H]2O)[C@H](O)[C@H](O)[C@H]1OC(=O)/C=C/C1=CC=C(O)C=C1

The same reaction in each source database:
- ModelSEED: Cyanidin-3-(p-coumaroyl)-rutinoside-5-glucoside = Peonidin-3-(p-coumaroyl)-rutinoside-5-glucoside

Names: R07901
EC numbers: 2.1.1.-
Source identifiers: ModelSEED rxn07691
MetaNetX MNXR196054
